yjeV
Escherichia coli K-12 MG1655, RegulonDB 14.5

Location: 4392892-4392945, forward strand
Promoter sequences: the transcription start is the capital letter

Genes in order:
1. yjeV (b4670): uncharacterized protein YjeV

Transcription units:
- yjeV, from promoter yjeVp (sigma70), start -156 from yjeV, sequence aatatccacagcgacgcgatgcgttattgctggtttttgttgtctctgacaaactcttgtAaacagagttatccacagcct; repressed by DnaA-ATP. Weak evidence, PMID 8830270.
